Organism: Mus musculus

Receptors in cell-cell communication lists:
1. Glra1+Glrb: listed by CellChatDB v2; Glycine signalling; non-protein signaling; PMID 9131721
2. Glra2 (Glycine receptor subunit alpha-2): listed by CellChatDB v2; Glycine signalling; non-protein signaling; PMID 9131721

Ligand: Slc6a9+Shmt1